MNXR122172: reaction in the MetaNetX namespace

Reaction: all-trans-beta-carotene (MNXM1108250) + 2 Acceptor (MNXM8975) = 2 a reduced two electron carrier (MNXM36) + Bisdehydro-beta-carotene/ Tetradehydro-beta-carotene (MNXM9944)
Not balanced or not checked.
Compounds:
- all-trans-beta-carotene (MNXM1108250; chebi:17579), C40H56, charge 0, SMILES CC1=C(/C=C/C(C)=C/C=C/C(C)=C/C=C/C=C(C)/C=C/C=C(C)/C=C/C2=C(C)CCCC2(C)C)C(C)(C)CCC1
- Acceptor (MNXM8975; keggC:C00028)
- a reduced two electron carrier (MNXM36; metacycM:Donor-H2), H4*, charge 0, SMILES [H][*]([H])([H])[H]
- Bisdehydro-beta-carotene/ Tetradehydro-beta-carotene (MNXM9944; chebi:178730), C40H52, charge 0, SMILES CC1=C(/C=C/C(C)=C/C=C/C(C)=C/C=C/C=C(C)/C=C/C=C(C)/C=C/C2=C(C)C=CCC2(C)C)C(C)(C)CC=C1

The same reaction in each source database:
- MetaCyc RXN-8194: beta-carotene + 2 an oxidized electron carrier => 3,4,3',4'-tetradehydro-beta,beta-carotene + 2 a reduced two electron carrier
- ModelSEED rxn48467: beta-Carotene + 2 Acceptor = 3,4,3',4'-tetradehydro-beta,beta-carotene + 2 Donor-H2
